Pathway figure: Mechanism of neuroprotection mediated by dexmedetomidine in astrocytes and MCAO rats
Paper: Upregulation of GLT-1 via PI3K/Akt Pathway Contributes to Neuroprotection Induced by Dexmedetomidine. Mengyuan Peng, et al. Front Neurol. 2019;10:1041. PMC6776610, Figure 9
Candidate Homo sapiens genes, from OCR of the figure and alias matching: PIK3R6, PIK3CB, PIK3R5, PIK3R4, AKT2, AKT1, PIK3CD, PIK3CA, PIK3R3, PIK3CG, AKT3

Caption: Mechanism of neuroprotection mediated by dexmedetomidine in astrocytes and MCAO rats. Dexmedetomidine (Dex) improved glutamate transporter-1 (GLT-1) expression by activating α2 adrenergic receptor through PI3K/Akt signaling pathway. Upregulation of GLT-1 enhanced the uptaken of extracellular glutamate (Glu) to protect neurons from excitotoxicity. The effect of dexmedetomidine improved the neurological deficit and reduced the infarct volume in MCAO model rats.
